Type: complex
Organism: Homo sapiens

Targets:
[this complex] increases the expression of FN1 by transcriptional regulation (indirect). PMID 22223884

Regulator: SNAIL/RELA/PARP1
Identifier: SIGNOR-C198
Members: SNAI1, PARP1, RELA